# MHCK

Organism: Acanthamoeba castellanii
Source: Phospho.ELM

Substrates and sites (2):
- P10569: S311 TTGEQGRGRSSVYSCPQDPLG; PMID 1956339
- P19706: S315 NTGGAGAKKMSTYNVPQNVEQ; PMID 1956339

Sites on further substrates, whose names and species are missing from this copy:
- T1823 RKKYEKDLKDTKYKLNDEAAT; T1833 TKYKLNDEAATKTQTEIGAAK; T2029 YRKKFGESEKTKTKEFLVVEK; PMID 2387408
